Organism: Legionella pneumophila (strain Paris)

Sub-pathway: N-acetyl-alpha-D-glucosamine 1-phosphate from alpha-D-glucosamine 6-phosphate (route II)
Step 2 of 2: Bifunctional protein GlmU, gene glmU (lpp2934), UniProt Q5X112, EC 2.7.7.23, 2.3.1.157
  alpha-D-glucosamine 1-phosphate + acetyl-CoA = N-acetyl-alpha-D-glucosamine 1-phosphate + CoA + H(+) [RHEA:13725]
  N-acetyl-alpha-D-glucosamine 1-phosphate + UTP + H(+) = UDP-N-acetyl-alpha-D-glucosamine + diphosphate [RHEA:13509]
  Cofactors: Mg(2+)
  Location: Cytoplasm
  Function: Catalyzes the last two sequential reactions in the de novo biosynthetic pathway for UDP-N-acetylglucosamine (UDP-GlcNAc). The C-terminal domain catalyzes the transfer of acetyl group from acetyl coenzyme A to glucosamine-1-phosphate (GlcN-1-P) to produce N-acetylglucosamine-1-phosphate (GlcNAc-1-P), which is converted into UDP-GlcNAc by the transfer of uridine 5-monophosphate (from uridine 5-triphosphate), a reaction catalyzed by the N-terminal domain.
  Evidence for the pathway: by sequence model

Sub-pathway: UDP-N-acetyl-alpha-D-glucosamine from N-acetyl-alpha-D-glucosamine 1-phosphate
Step 1 of 1: Bifunctional protein GlmU, gene glmU (lpp2934), UniProt Q5X112, EC 2.7.7.23, 2.3.1.157
  alpha-D-glucosamine 1-phosphate + acetyl-CoA = N-acetyl-alpha-D-glucosamine 1-phosphate + CoA + H(+) [RHEA:13725]
  N-acetyl-alpha-D-glucosamine 1-phosphate + UTP + H(+) = UDP-N-acetyl-alpha-D-glucosamine + diphosphate [RHEA:13509]
  Cofactors: Mg(2+)
  Location: Cytoplasm
  Function: Catalyzes the last two sequential reactions in the de novo biosynthetic pathway for UDP-N-acetylglucosamine (UDP-GlcNAc). The C-terminal domain catalyzes the transfer of acetyl group from acetyl coenzyme A to glucosamine-1-phosphate (GlcN-1-P) to produce N-acetylglucosamine-1-phosphate (GlcNAc-1-P), which is converted into UDP-GlcNAc by the transfer of uridine 5-monophosphate (from uridine 5-triphosphate), a reaction catalyzed by the N-terminal domain.
  Evidence for the pathway: by sequence model

Pathway: UDP-N-acetyl-alpha-D-glucosamine biosynthesis (nucleotide-sugar biosynthesis) in Legionella pneumophila (strain Paris).
